# Phosphatidylinositol phosphate
KEGG compound C04021
Also called: 1,2-Diacyl-sn-glycero-3-phospho-(1'-inositol-4'-phosphate)

Properties
Formula: C11H18O16P2R2

Classification
Lipids > GP  Glycerophospholipids > GP07 Glycerophosphoinositol monophosphates > GP0701 Diacylglycerophosphoinositol monophosphates

Cross-references
PubChem: 6727
